Xylan degradation in Penicillium canescens

Class: Glycan degradation

Member: Endo-1,4-beta-xylanase A, gene xylA, UniProt Q5S7A8, EC 3.2.1.8
  Endohydrolysis of (1->4)-beta-D-xylosidic linkages in xylans. PMID:12391748
  Location: Secreted
